Pathway: Calvin cycle
Organism: Prochlorococcus marinus (strain NATL2A)

Class: Carbohydrate biosynthesis

Member: D-fructose 1,6-bisphosphatase class 2/sedoheptulose 1,7-bisphosphatase, gene PMN2A_0173, UniProt Q46LG3, EC 3.1.3.11, 3.1.3.37
  beta-D-fructose 1,6-bisphosphate + H2O = beta-D-fructose 6-phosphate + phosphate [RHEA:11064]
  D-sedoheptulose 1,7-bisphosphate + H2O = D-sedoheptulose 7-phosphate + phosphate [RHEA:17461]
  Cofactors: Mn(2+)
  Function: Catalyzes the hydrolysis of fructose 1,6-bisphosphate (Fru 1,6-P2) and sedoheptulose 1,7-bisphosphate (Sed 1,7-P2) to fructose 6-phosphate and sedoheptulose 7-phosphate, respectively.
